Metam (sodium): biotransformation pathway (enviPath, EAWAG-SOIL)

The active substance metam-sodium and its major volatile metabolite MITC are rapidly degraded at 20°C, with a mean DT50 of, respectively 10 minutes and 2.15 days. At 10°C, the degradation rates are 20 minutes and 8.31 days respectively for the a.s. and MITC. Mineralization reaches a maximum level 45.96-86.25% AR after incubation for 21 days at 20°C Bound residue levels are in the range of 9.88-38.38% AR after incubation for 21 days at 20°C. Bound residue in two soil samples incubated for 21 days are containing 8.51-29.76 %AR as humin, 3.49-3.32% AR as fulvic acid and 1.09-0.15%AR as humic acid.